Nup35 (MGI:MGI:1916732)
GO-CAM causal activity model. Organism: Mus musculus.

Annotated activities:
- Nup35 has identical protein binding; input Nup35 [PMID 16962612]
- Nup35 acts causally upstream of or within cellular response to leukemia inhibitory factor [PMID 20439489]